Nicotinate degradation in Bordetella bronchiseptica (strain ATCC BAA-588 / NCTC 13252 / RB50) (Alcaligenes bronchisepticus)

Class: Cofactor degradation

Member: 6-hydroxynicotinate 3-monooxygenase, gene nicC (BB1778), UniProt A0A0H3LKL4, EC 1.14.13.114
  6-hydroxynicotinate + NADH + O2 + 2 H(+) = 2,5-dihydroxypyridine + CO2 + NAD(+) + H2O [RHEA:27333] PMID:30810301
  Cofactors: FAD
  Regulation: Competitively inhibited by 6-hydroxynicotinaldehyde.
  Function: Flavin-dependent monooxygenase (FMO) that catalyzes the decarboxylative hydroxylation of 6-hydroxynicotinic acid (6-HNA) to 2,5-dihydroxypyridine (2,5-DHP) with concomitant oxidation of NADH, a step in the aerobic nicotinate degradation pathway (PubMed:27218267, PubMed:30810301). Is also active on the non-natural substrate 5-chloro-6-hydroxynicotinate, and is much less efficient on the substrate analog 4-hydroxybenzoate (PubMed:30810301).
  Evidence for the pathway: curator inference (PMID:27218267, PMID:30810301)
